ginsenoside Rb2
Homo sapiens, Comparative Toxicogenomics Database, MeSH C048026

Effects on cell and tissue processes:
- ginsenoside Rb2 inhibits the reaction [IL1A protein results in decreased cell-cell signaling], in Human Umbilical Vein Endothelial Cells, Cell Line (PMID 11488454)
